MNXR205348: reaction in the MetaNetX namespace

Reaction: octadecanoyl-CoA (MNXM1104352) + 5 H(+) (MNXM1) + O2 (MNXM735438) + NADPH (MNXM738702) = (7Z)-octadec-7-enoyl-CoA (MNXM1554406) + NADP(+) (MNXM5) + 2 H2O (WATER)
Mass and charge balanced.

The same reaction in each source database:
- VMH HMR_2296: O2 + h + Nicotinamide adenine dinucleotide phosphate - reduced + Stearoyl-CoA (n-C18:0CoA) => 2 Water + Nicotinamide adenine dinucleotide phosphate + 7Z-Octadecenoyl Coenzyme A
